A lipid-related gene of Mus musculus (LIPID MAPS Proteome Database).

GO function: transferase activity, transferring acyl groups (IEA)
GO component: cytoplasm (IEA); membrane (IEA)
Domains: Phospholipid/glycerol acyltransferase

The entry described above is Lpgat1, lysophosphatidylglycerol acyltransferase 1 (Mus musculus).